# hsa-miR-455-3p

Organism: Homo sapiens
Source: DIANA-TarBase

Experimentally supported targets (103):
ACSL4 ADORA2B ANKRD13A AREL1 ARHGAP35 ARMC9 ATF1 BGN BRD10 BRD2 BTF3 COL6A3 CPSF7 CTSA CTSB CTSC CUL3 CWC27 CYBRD1 DDX24 DEPP1 DLL1 DNAJA1 DUSP2 DYNLL2
EEF1A1 EIF1B EMP1 EXT1 FBLN1 FBN1 FBXW11 FLNC FOXK1 GART GSPT1 H2AZ1 HIF1AN HSDL2 HSP90AB1 HSPG2 IARS1 IQGAP1 KLF6 KLHL24 LPAR1 LRP11 LRP12 MAPK8 MCM6
MDC1 MTM1 NAV1 NUDT21 OGA PDS5B PGM3 PID1 PLSCR4 POLR2B POLR3D PPIA PPP2R1A PRRX1 PRTG PSMC2 PSMD9 RAB22A RBM10 RC3H2 RNF11 RNF14 RNF146 RPA1 RPL8
RPS6KA4 RRP7A RUNX1 SENP2 SERPINA1 SIMC1 SLC25A24 SLC37A2 SMG1 SON SPIN1 SRM TAOK1 TIMM50 TMED9 TMEM127 TRIM27 TRPS1 TSHZ3 TTF2 TXNRD1 UQCRQ VCL WDR18 XYLT2
ZNF12 ZNF622 ZRANB1
